Organism: Homo sapiens
Category: Metabolite Pathway / Drug Action

Summary:
Tranexamic acid is a synthetic derivative of lysine used as an antifibrinolytic in the treatment and prevention of major bleeding. It targets plasminogen in blood vessels where these clots occur. The clotting process consists of two pathways, intrinsic and extrinsic, which converge to create stable fibrin which traps platelets and forms a hemostatic plug. The intrinsic pathway is activated by trauma inside the vasculature system, when there is exposed endothelial collagen. Endothelial collagen only becomes exposed when there is damage. The pathway starts with plasma kallikrein activating factor XII. The activated factor XIIa activates factor XI. Factor IX is then activated by factor XIa. Thrombin activates factor VIII and a Calicum-phospholipid-XIIa-VIIIa complex forms. This complex then activates factor X, the merging point of the two pathways. The extrinsic pathway is activated when external trauma causes blood to escape the vasculature system. Activation occurs through tissue factor released by endothelial cells after external damage. The tissue factor is a cellular receptor for factor VII. In the presence of calcium, the active site transitions and a TF-VIIa complex is formed. This complex aids in activation of factors IX and X. Factor V is activated by thrombin in the presence of calcium, then the activated factor Xa, in the presence of phospholipid, calcium and factor Va can convert prothrombin to thrombin. The extrinsic pathway occurs first, producing a small amount of thrombin, which then acts as a positive feedback on several components to increase the thrombin production. Thrombin converts fibrinogen to a loose, unstable fibrin and also activates factor XIII. Factors XIIIa strengthens the fibrin-fibrin and forms a stable, mesh fibrin which is essential for clot formation. The blood clot can be broken down by the enzyme plasmin. Plasmin is formed from plasminogen by tissue plasminogen activator. Tranexamic acid competitively and reversibly inhibits the activation of plasminogen via binding at several distinct sites, including four or five low-affinity sites and one high-affinity site. Plasmin is unable to be formed form plasminogen, and therefore, dissolution of the fibrin clot is prevented. Adverse effects such as seizures, headaches, backache, abdominal pain, nausea, vomiting, diarrhea, fatigue, pulmonary embolism, deep vein thrombosis, anaphylaxis, impaired color vision, and other visual disturbances can occur from the use of Tranexamic acid.

Proteins:
Plasma kallikrein (KLKB1, P03952); Coagulation factor XII (F12, P00748); Collagen alpha-1(I) chain (COL1A1, P02452); Coagulation factor VII (F7, P08709); Tissue factor (F3, P13726); Coagulation factor XIII A chain (F13A1, P00488); Coagulation factor XIII B chain (F13B, P05160); Coagulation factor XI (F11, P03951); Coagulation factor IX (F9, P00740); Prothrombin (F2, P00734); Coagulation factor VIII (F8, P00451); Coagulation factor V (F5, P12259); Coagulation factor X (F10, P00742); Fibrinogen alpha chain (FGA, P02671); Fibrinogen beta chain (FGB, P02675); Fibrinogen gamma chain (FGG, P02679); Tissue-type plasminogen activator (PLAT, P00750); Plasminogen (PLG, P00747)

Compounds and other labels in the diagram:
Activation; Calcium; Cortexolone; Tranexamic Acid

References:
PMID 30422504, PMID 6688357, PMID 2990550, PMID 14702039, PMID 2318848, PMID 3030813

Pathway: Tranexamic Acid Action Pathway (New) (SMP0124487, PW125967)